EC 2.4.3.8: alpha-N-acetylneuraminate alpha-2,8-sialyltransferase (BRENDA) (part 1 of 2)
MetaCyc pathways: ganglio-series glycosphingolipids biosynthesis
KEGG pathways: Glycosphingolipid biosynthesis - ganglio series; Glycosphingolipid biosynthesis - lacto and neolacto series

Protein in Homo sapiens: studied in [Fishman 1976, Kim 2006, Zhang 2015, Yamashiro 1995]; ST8SIA1 (Q92185) [Gu 2008, Nakayama 1996]; ST8SIA4 (Q92187) [Zapater 2012, Bhide 2016]; ST8SIA1 (Q92185) (gene ST8SIA1) [Miyata 2014, Sarkar 2015]; ST8SIA5 (O15466), ST8SIA3 (O43173), ST8SIA6 (P61647), ST8SIA1 (Q92185), ST8SIA2 (Q92186), ST8SIA4 (Q92187) [Huang 2017]; ST8SIA6 (P61647) [Yoon 2016]
Natural substrates and products in Homo sapiens: the expression of hST8Sia III gene via the PI-3K signaling pathway is enhanced during KCl-induced differentiation of U-87 cells by increasing expression of beta-tubulin III [Kim 2006]; CMP-N-acetylneuraminate + ganglioside GM3 -> CMP + ganglioside GD3 [Miyata 2014, Sarkar 2015]; CMP-N-acetylneuraminate + alpha-N-acetylneuraminyl-(2->3)-beta-D-galactosyl-R -> CMP + alpha-N-acetylneuraminyl-(2->8)-alpha-N-acetylneuraminyl-(2->3)-beta-D-galactosyl-R [Zhang 2015, Huang 2017, Yoon 2016, Yamashiro 1995]; CMP-N-acetylneuraminate + a ganglioside GM3 -> a ganglioside GD3 + CMP + H+ [Yamashiro 1995]; CMP-N-acetylneuraminate + ganglioside GD3 -> ganglioside GT3 + CMP + H+ (NeuNAcalpha(2->8)NeuNAcalpha(2->3)Galbeta(1->4)Glc->Cer) [Nakayama 1996]; CMP-N-acetylneuraminate + ganglioside GM3 -> ganglioside GD3 + CMP + H+ (NeuNAcalpha(2->3)Galbeta(1->4)Glc->Cer) [Nakayama 1996]
Substrates and products in Homo sapiens: CMP-N-acetylneuraminate + N-alpha-acetylneuraminyl-2,3-beta-D-galactosyl-1,4-beta-D-glucosylceramide -> CMP + alpha-N-acetylneuraminyl-2,8-alpha-N-acetylneuraminyl-2,3-beta-D-galactosyl-1,4-beta-D-glucosylceramide (product: i.e. disialosyllactosylceramide or ganglioside GD3) [Fishman 1976]; CMP-N-acetylneuraminate + ganglioside GM3 -> CMP + ? [Gu 2008]; CMP-N-acetylneuraminate + neural cell adhesion molecule -> CMP + ? [Zapater 2012]; CMP-N-acetylneuraminate + neuropilin-2 -> CMP + ? [Zapater 2012]; CMP-N-acetylneuraminate + neuropilin-1 -> CMP + ? (neuropilin-1 is polysialylated at about 50% of the level of neuropilin-2 but not polysialylated when it lacks its cytoplasmic tail and transmembrane region and is secreted from the cell) [Bhide 2016]; CMP-N-acetylneuraminate + neuropilin-2 -> CMP + ? (neuropilin-2 is polysialylated when either membraneassociated or soluble. The meprin A5 antigen-mu tyrosine phosphatase domain and the O-glycan-containing linker region of neuropilin-2 are necessary and sufficient for its polysialylation) [Bhide 2016]
Metals and ions in Homo sapiens: Mg2+ (20 mM used in assay conditions) [Nakayama 1996]
Inhibitors (-) in Homo sapiens: triptolide [Sarkar 2015]
KM in Homo sapiens: 0.081 mM for CMP-N-acetylneuraminate (mutant R272A, pH 6.5, 37°C) [Gu 2008]; 0.083 mM for ganglioside GM3 (wild-type, pH 6.5, 37°C) [Gu 2008]; 0.087 mM for ganglioside GM3 (mutant N188D, pH 6.5, 37°C) [Gu 2008]; 0.088 mM for CMP-N-acetylneuraminate (wild-type, pH 6.5, 37°C) [Gu 2008]; 0.11 mM for CMP-N-acetylneuraminate (mutant S190A, pH 6.5, 37°C) [Gu 2008]; 0.184 mM for ganglioside GM3 (mutant S190A, pH 6.5, 37°C) [Gu 2008]; 0.22 mM for CMP-N-acetylneuraminate (mutant N188D, pH 6.5, 37°C) [Gu 2008]; 0.979 mM for ganglioside GM3 (mutant R272A, pH 6.5, 37°C) [Gu 2008]
Function in Homo sapiens: metabolism (the enzyme is part of the biosynthetic pathway of glycosphingolipids, overview) [Miyata 2014]; direct UVB-irradiation of keratinocytes does not induces melanoma-associated ganglioside GD3 synthase gene in melanocytes, but UVB-irradiated keratinocytes induce melanoma-associated ganglioside GD3 synthase gene in melanocytes via secretion of tumor necrosis factor a and interleukin 6 [Miyata 2014]; malfunction (inhibition of the enzyme using small hairpin RNA or triptolide compromises the initiation and maintenance of epithelial-mesenchymal transition instigated by various signaling pathways, including Snail, Twist and transforming growth factor-beta1 as well as the mesenchymal characteristics of claudin-low breast cancer cell lines, SUM159 and MDA-MB-231. Inhibition of enzyme GD3S in vivo prevents metastasis, it inhibits invasion and motility of cancer cells) [Sarkar 2015]; physiological function (GD3 synthase is a critical enzyme involved in GD2 biosynthesis. The enzyme is necessary for wound healing, migration, invasion and stem cell properties in vitro. The enzyme has an important role in the initiation and maintenance of epithelial-mesenchymal transition. Transcription factor FOXC2, a central downstream effector of several epithelial-mesenchymal transition pathways, directly regulates GD3S expression by binding to its promoter. Enzyme GD3S expression correlates with activation of the c-Met signaling pathway leading to increased stem cell properties and metastatic competence) [Sarkar 2015]; malfunction (silencing of the ST8SIA4 gene enhances chemosensitivity of K562/ADR cells in vitro and in vivo) [Zhang 2015]; metabolism (isoform ST8SIA4 mediates the activity of phosphoinositide-3 kinase/Akt signaling pathway and the expression of P-glycoprotein) [Zhang 2015]; physiological function (the enzyme is involved in the development of multidrug resistance via phosphoinositide-3 kinase/Akt pathway in human chronic myeloid leukemia) [Zhang 2015]
Expression in Homo sapiens: down-regulated (enzyme expression levels are reduced after UVB irradiation in SK-MEL-28 melanoma cells) [Miyata 2014]; up-regulated (GD3 synthase expression is induced by tumor necrosis factor alpha and interleukin 6 in melanocytes, except for SK-MEL-28 cells) [Miyata 2014]; transcription factor FOXC2, a central downstream effector of several epithelial-mesenchymal transition pathways, directly regulates GD3S expression by binding to its promoter [Sarkar 2015]; up-regulated (0.04 mM physcion specifically increases the expression of the enzyme gene in SK-N-BE(2)-C cells via ERK and p38 MAPK pathways) [Yoon 2016]; up-regulated (the enzyme expression is high in melanoma and upregulated in activated T-lymphocytes) [Yamashiro 1995]
Source tissue in Homo sapiens: HeLa cell [Fishman 1976, Nakayama 1996]; glioblastoma cell [Kim 2006]; U-87MG cell (up-regulation of hST8Sia III via phosphoinositide 3 kinase/AKT pathway results in the neuronal differentiation of U-87 cells by inducing expression of beta-tubulin III) [Kim 2006]; small cell lung cancer cell [Zapater 2012]; SW-2 cell [Zapater 2012]; melanocyte [Miyata 2014]; melanoma cell [Miyata 2014, Yamashiro 1995]; MeWo cell [Miyata 2014, Yamashiro 1995, Nakayama 1996]; SK-MEL-23 cell [Miyata 2014, Yamashiro 1995]; SK-MEL-28 cell [Miyata 2014, Nakayama 1996]; SK-MEL-37 cell [Miyata 2014, Yamashiro 1995]; breast cancer cell [Sarkar 2015]; MCF-10A cell [Sarkar 2015]; MDA-MB-231 cell [Sarkar 2015]; SUM-159PT cell [Sarkar 2015]; chronic myeloid leukemia cell [Zhang 2015]; K-562 cell [Zhang 2015, Yamashiro 1995]; K-562/ADR cell [Zhang 2015]; neuroblastoma cell [Yoon 2016, Yamashiro 1995]; SK-N-BE(2)C cell [Yoon 2016]; Ara-10 cell [Yamashiro 1995]; astrocytoma cell [Yamashiro 1995]; ATN-1 cell [Yamashiro 1995]; Burkitt lymphoma cell [Yamashiro 1995]; CCRF-CEM cell [Yamashiro 1995]; HL-60 cell [Yamashiro 1995]; HUT-102 cell [Yamashiro 1995]; IMR-32 cell [Yamashiro 1995]; leukemia cell [Yamashiro 1995]; MEG-01 cell [Yamashiro 1995]; MOLT-3 cell [Yamashiro 1995]; MT-2 cell [Yamashiro 1995]; P12-ICHIKAWA cell [Yamashiro 1995]; RAJI cell [Yamashiro 1995]; SK-MEL-31 cell [Yamashiro 1995]; SK-MEL-38 cell [Yamashiro 1995]; SK-N-SH cell [Yamashiro 1995]; T-cell acute lymphoblastic leukemia cell [Yamashiro 1995]; YTN-17 cell [Yamashiro 1995]; brain (the enzyme expression is highly restricted to fetal and adult brains) [Nakayama 1996]
Variants in Homo sapiens: N188D (mutation in a conserved residue identified by structure alignments between Campylobacter jejunii sialyltransferase CstII and human GD3-synthase, 6fold decrease in ratio Km to Vmax) [Gu 2008]; R272A (mutation in a conserved residue identified by structure alignments between Campylobacter jejunii sialyltransferase CstII and human GD3-synthase, 4fold decrease in ratio Km to Vmax) [Gu 2008]; S190A (mutation in a conserved residue identified by structure alignments between Campylobacter jejunii sialyltransferase CstII and human GD3-synthase, 4fold decrease in ratio Km to Vmax) [Gu 2008]; H331K (catalytically inactive) [Zapater 2012]; analysis of the role of enzyme GD3S in primary tumor formation and metastasis in syngeneic wild-type BALB/c mice, in which tumors are developed, and in 4T1 cells, inhibiting or supressing the enzyme by triptolide-treatment and expressing control shRNA or GD3S shRNA, respectively. FOXC2 is silenced in MDA-MB-231 and HMLE-Snail cells. Phenotypes, overview [Sarkar 2015]
Subunits in Homo sapiens: x * 50000, SDS-PAGE [Zapater 2012]; x * 40517, calculated from amino acid sequence [Nakayama 1996]
Molecular weight in Homo sapiens: 50000 Da (x * 50000, SDS-PAGE) [Zapater 2012]
Crystal structure in Homo sapiens: secondary structure alignments between Campylobacter jejunii sialyltransferase CstII and human GD3-synthase. In the human enzyme, the side chain on residue N188 has a strong hydrogen bond with the carboxyl group on the sialic acid group of the donor substrate. Residue P189 has no interaction with the donor. The distance between S190 and the donor substrate is 4.4 A, this residue might weakly interact with the donor. R272 is 8.8 A away from the donor, suggesting that this residue has no function on donor substrate binding [Gu 2008]
Cloning in Homo sapiens: expression in CHO-K1 cells. Secretion of mouse interleukin-2 signal sequence and transmembrane domain truncated human GD3-synthase cDNA amino-acid residues 49-356 [Gu 2008]; gene ST8SIA1, quantitative enzyme expression analysis, mRNA expressions of glycosyltransferases by qRT-PCR in melanocytes and melanoma lines, overview [Miyata 2014]; gene ST8SIA1, quantitative reverse-transcription PCR enzyme expression analysis [Sarkar 2015]; expressed in COS-1 cells [Bhide 2016]
Application in Homo sapiens: diagnostics (enzyme expression predicts poor clinical outcome in breast cancer) [Sarkar 2015]; drug development (the enzyme can serve as a potential druggable target for inhibiting tumor initiation and metastasis. GD3S expression correlates with activation of the c-Met signaling pathway leading to increased stem cell properties and metastatic competence, the GD3S-c-Met axis might serve as an effective target for the treatment of metastatic breast cancers) [Sarkar 2015]
Names used in Homo sapiens: hST8Sia III [Kim 2006]; Sia-alpha2,3-Gal-beta1,4-GlcNAc-R:alpha2,8-sialyltransferase [Kim 2006]; polysialyltransferase [Zapater 2012]; Pst [Zapater 2012]; ST8SiaIV [Zapater 2012, Bhide 2016]; ganglioside GD3 synthase [Miyata 2014]; GD3 synthase [Miyata 2014, Sarkar 2015, Yamashiro 1995]; GD3S [Sarkar 2015]; alpha-2,8-sialyltransferase [Zhang 2015]; ST8SIA4 (isoform) [Zhang 2015]; alpha2,8-sialyltransferase [Huang 2017, Yamashiro 1995]; ST8Sia I [Huang 2017]; ST8Sia II [Huang 2017]; ST8Sia III [Huang 2017]; ST8Sia IV [Huang 2017]; ST8Sia V [Huang 2017]; ST8Sia VI [Huang 2017, Yoon 2016]; ST8Sia1 [Huang 2017]; ST8SIA2 [Huang 2017]; ST8SIA3 [Huang 2017]; ST8SIA4 [Huang 2017]; ST8Sia5 [Huang 2017]; ST8Sia6 [Huang 2017]; alpha2,8S-T [Yamashiro 1995]; EC 2.4.99.8 (formerly) [Nakayama 1996]; GD3/GT3 synthase [Nakayama 1996]; GD3/GT3ST [Nakayama 1996]; GT3 synthase [Nakayama 1996]; STII [Nakayama 1996]; STIII [Nakayama 1996]

Protein in Rattus norvegicus: studied in [Klein 1987, Yusuf 1987, Iber 1991, Eppler 1980a, Eppler 1980b, Watanabe 1996, Pohlentz 1988, Zeng 1998, McCoy 1985, McCoy 1987]; female Wistar [Busam 1986]; 12-14 days old [Gu 1990]
Natural substrates and products in Rattus norvegicus: CMP-alpha-N-acetylneuraminate + alpha-N-acetylneuraminyl-2,3-beta-D-galactosyl-1,4-beta-D-glucosylceramide -> CMP + alpha-N-acetylneuraminyl-2,8-alpha-N-acetylneuraminyl-2,3-beta-D-galactosyl-1,4-beta-D-glucosylceramide (branch-point enzyme in ganglioside biosynthetic sequence) [Klein 1987]; CMP-N-acetylneuraminate + a ganglioside GM3 -> a ganglioside GD3 + CMP + H+ [Zeng 1998]; CMP-N-acetylneuraminate + alpha-2,8-linked polysialic acid -> ? [McCoy 1987]; CMP-N-acetylneuraminate + neural cell adhesion molecule -> ? [McCoy 1987]
Substrates and products in Rattus norvegicus: CMP-N-acetylneuraminate + N-alpha-acetylneuraminyl-2,3-beta-D-galactosyl-1,4-beta-D-glucosylceramide -> CMP + alpha-N-acetylneuraminyl-2,8-alpha-N-acetylneuraminyl-2,3-beta-D-galactosyl-1,4-beta-D-glucosylceramide (i.e. sialosyllactosylceramide or ganglioside GM3, specificity is determined by the substrate's negative charge and the acyl-residue in amide bond to the amino group of neuraminic acid; product: i.e. disialosyllactosylceramide or ganglioside GD3) [Klein 1987]; CMP-N-acetylneuraminate + N-alpha-acetylneuraminyl-2,3-beta-D-galactosyl-1,4-beta-D-glucosylceramide -> CMP + alpha-N-acetylneuraminyl-2,8-alpha-N-acetylneuraminyl-2,3-beta-D-galactosyl-1,4-beta-D-glucosylceramide (poor substrates are GM3 methyl ester, GM3 amide or GM3 methyl amide, no substrates are neuraminyllactosylceramide or N-biotinylneuraminyllactosylceramide; product: i.e. disialosyllactosylceramide or ganglioside GD3) [Klein 1987]; CMP-N-acetylneuraminate + N-butyrylneuraminyl-alpha-2,3-galactosyl-beta-1,4-glucosyl-beta-1,1-ceramide -> CMP + ? (sialylated at about 60% the rate of GM3) [Klein 1987]; CMP-N-acetylneuraminate + N-glycolylneuraminyl-alpha-2,3-galactosyl-beta-1,4-glucosyl-beta-1,1-ceramide -> CMP + ? [Klein 1987]; CMP-N-acetylneuraminate + N-lyso-GM3 -> CMP + N-lyso-GD3 (N-acetyl derivative is a better substrate than GM3, detergent-like effect) [Klein 1987]; CMP-N-acetylneuraminate + N-alpha-acetylneuraminyl-2,3-beta-D-galactosyl-1,4-beta-D-glucosylceramide -> CMP + alpha-N-acetylneuraminyl-2,8-alpha-N-acetylneuraminyl-2,3-beta-D-galactosyl-1,4-beta-D-glucosylceramide (product: i.e. disialosyllactosylceramide or ganglioside GD3) [Yusuf 1987, Busam 1986, Gu 1990, Eppler 1980a, Eppler 1980b]; CMP-alpha-N-acetylneuraminate + alpha-N-acetylneuraminyl-2,3-beta-D-galactosyl-1,4-beta-D-glucosylceramide -> CMP + alpha-N-acetylneuraminyl-2,8-alpha-N-acetylneuraminyl-2,3-beta-D-galactosyl-1,4-beta-D-glucosylceramide [Busam 1986, Eppler 1980b]; CMP-N-acetylneuraminate + N-alpha-acetylneuraminyl-2,3-beta-D-galactosyl-1,4-beta-D-glucosylceramide -> CMP + alpha-N-acetylneuraminyl-2,8-alpha-N-acetylneuraminyl-2,3-beta-D-galactosyl-1,4-beta-D-glucosylceramide [Iber 1991]; CMP-N-acetylneuraminate + ganglioside GM3 -> CMP + ganglioside GD3 (ganglioside GM3 i.e. 1-O-[O-(N-acetyl-alpha-neuraminyl)-(2->3)-O-beta-D-galactopyranosyl-(1->4)-beta-D-glucopyranosyl]-ceramideganglioside) [Pohlentz 1988]; CMP-N-acetylneuraminate + alpha-2,8-linked polysialic acid -> CMP + ? [McCoy 1985]
Substrates and products in Rattus norvegicus: CMP-N-acetylneuraminate + neural cell adhesion molecule -> CMP + ? [McCoy 1985]
Metals and ions in Rattus norvegicus: no metal ion requirement [Busam 1986]; Mg2+ (stimulation) [Eppler 1980b]
Activators (+) in Rattus norvegicus: the presence of detergents is essential for activity, no activation by phosphatidylglycerol [Yusuf 1987]; Triton X-100 [Yusuf 1987, Busam 1986, Gu 1990]; Triton CF-54 [Iber 1991, Gu 1990]; Myrj 59 (activation, most potent activator, can be replaced by the following detergents, descending efficiency: sodium deoxycholate, Triton CF-54, Tween 20, Tween 80/Triton CF-54 ratio 1:*2, Triton X-100 or Tween 80) [Gu 1990]; Digitonin [Eppler 1980b]; Triton CF-54 (activation, further enhanced by supplementation with diacyl phospholipids) [Eppler 1980b]; Triton X-100 (activation) [Eppler 1980b]
Inhibitors (-) in Rattus norvegicus: ganglioside D1a [Yusuf 1987]; Ganglioside Q1b (strong) [Yusuf 1987]; Ganglioside T1b [Yusuf 1987]; no inhibition by ganglioside GM2 [Yusuf 1987]; Ba2+ (weak) [Busam 1986]; Ca2+ [Busam 1986]; Cd2+ (strong) [Busam 1986]; Co2+ [Busam 1986]; Cu2+ (strong) [Busam 1986]; EDTA (not) [Busam 1986]; IAA, 2-mercaptoethanol [Busam 1986]; Ni2+ [Busam 1986]; Zn2+ (weak) [Busam 1986]; ADP [Eppler 1980a]; AMP (less effective than CMP or GMP) [Eppler 1980a]; ATP [Eppler 1980a]; CDP (only partially relieved by excess Mg2+) [Eppler 1980a]; CMP (strong) [Eppler 1980a]; CTP [Eppler 1980a]; GDP [Eppler 1980a]; GMP (as strong as CMP) [Eppler 1980a]; GTP [Eppler 1980a]; TDP [Eppler 1980a]; TMP (less effective than AMP) [Eppler 1980a]; TTP [Eppler 1980a]; UDP (weak) [Eppler 1980a]; UMP (weak) [Eppler 1980a]; UTP (weak) [Eppler 1980a]; EDTA (Mg2+ protects) [Eppler 1980b]; Lysophospholipids [Eppler 1980b]; ganglioside GQ1b [Pohlentz 1988]
KM in Rattus norvegicus: 0.1 mM for ganglioside GM3 [Busam 1986]; 0.2 mM for ganglioside GM3 [Busam 1986, Eppler 1980b]; 0.8 mM for CMP-N-acetylneuraminate [Eppler 1980b]
Specific activity in Rattus norvegicus: 0.00028-0.00055 µmol/min/mg [Klein 1987]; 0.0189 µmol/min/mg [Gu 1990]; 0.00105 µmol/min/mg [Eppler 1980b]
Localisation in Rattus norvegicus: Golgi apparatus [Klein 1987, Yusuf 1987, Busam 1986, Iber 1991, Eppler 1980a, Eppler 1980b]; membrane [Klein 1987, Yusuf 1987, Busam 1986, Gu 1990, Eppler 1980a, Eppler 1980b, McCoy 1985, McCoy 1987]; Golgi vesicle [Pohlentz 1988]
Source tissue in Rattus norvegicus: liver [Klein 1987, Yusuf 1987, Busam 1986, Iber 1991, Gu 1990, Eppler 1980a, Eppler 1980b, Pohlentz 1988]; brain [Gu 1990, McCoy 1985]; heart [Gu 1990]; kidney [Gu 1990]; lung [Gu 1990]; pancreas [Gu 1990]; cerebellum [Watanabe 1996]; cerebral cortex [Watanabe 1996]; hippocampus [Watanabe 1996]; thalamus [Watanabe 1996]; brain (fetal brain) [McCoy 1987]
Post-translational modification in Rattus norvegicus: glycoprotein [Eppler 1980b]
Molecular weight in Rattus norvegicus: 55000 Da (SDS-gel electrophoresis) [Gu 1990]
pH optimum in Rattus norvegicus: 5.8 [Busam 1986]; 6.2 [Eppler 1980b]; 7.35 (assay at) [Pohlentz 1988]
Temperature optimum in Rattus norvegicus: 37 °C (assay at) [Klein 1987, Yusuf 1987, Busam 1986, Iber 1991, Gu 1990, Eppler 1980a, Eppler 1980b, Pohlentz 1988]
Thermal stability in Rattus norvegicus: 56 °C (20% loss of activity after 120 s) [Iber 1991]
Cloning in Rattus norvegicus: expression in CHOP cells [Watanabe 1996]
Purification in Rattus norvegicus: solubilized with Triton X-100, CDP-Sepharose affinity chromatography [Gu 1990]
Names used in Rattus norvegicus: GD3 synthase [Pohlentz 1988]; CMP-NeuAc:GM3 alpha 2,8 sialyltransferase [Zeng 1998]; GD3-synthase [Zeng 1998]; CMP-NeuNAc:poly-alpha-2,8-sialosyl sialyltransferase [McCoy 1985, McCoy 1987]; poly-alpha-2,8-sialosylsialyltransferase [McCoy 1985]; poly-alpha-2,8-sialosyl sialyltransferase [McCoy 1987]

Protein in Mus musculus: studied in [Yamada 2005, Bernardo 2008, Eby 2017, Hatanaka 2022]; St8sia1 (Q64687), St8sia6 (Q8K4T1) [Takashima 2013]; St8sia1 (Q64687) (alpha-L-iduronidase (IDUA) knockout mutant variant, gene ST8SIA1) [Kreutz 2013]; St8sia3 (Q64689) [Lin 2019]
Natural substrates and products in Mus musculus: CMP-N-acetylneuraminate + ganglioside GM3 -> CMP + ganglioside GD3 [Kreutz 2013, Eby 2017]; CMP-N-acetylneuraminate + alpha-N-acetylneuraminyl-(2->3)-beta-D-galactosyl-R -> CMP + alpha-N-acetylneuraminyl-(2->8)-alpha-N-acetylneuraminyl-(2->3)-beta-D-galactosyl-R [Lin 2019]; CMP-N-acetylneuraminate + a ganglioside GD3 -> a ganglioside GT3 + CMP + H+ [Hatanaka 2022]
Substrates and products in Mus musculus: CMP-N-acetylneuraminate + bovine submaxillary mucin -> CMP + ? (substrate for isoform ST8Sia-VI, 100% activity) [Takashima 2013]; CMP-N-acetylneuraminate + ganglioside GM3 -> CMP + ? (substrate for isoform ST8Sia-I, 100% activity) [Takashima 2013]; isoform ST8Sia-I shows no activity with bovine submaxillary mucin [Takashima 2013]; isoform ST8Sia-VI shows no activity towards ganglioside GM3 [Takashima 2013]; CMP-N-acetylneuraminate + adenosine A2A receptor -> CMP + ? [Lin 2019]; CMP-N-acetylneuraminate + dopamine D1 receptor -> CMP + ? [Lin 2019]; CMP-N-acetylneuraminate + dopamine D2 receptor -> CMP + ? [Lin 2019]; CMP-N-acetylneuraminate + type V adenylyl cyclase -> CMP + ? [Lin 2019]; the glutamate receptors NR1, NR2A, NR2B, GluR1, and GluR2 are no substrates [Lin 2019]
Function in Mus musculus: metabolism (isoform ST8Sia-I is involved in the synthesis of ganglioside GD3) [Takashima 2013]; metabolism (isoform ST8Sia-VI isinvolved in the synthesis of disialic acid structures on O-glycans) [Takashima 2013]; malfunction (alpha-L-iduronidase knockout mutant, IDUA KO, mice show reduced expression of GD3 and GM2/GD2 synthases and neuraminidase1 in cerebellum, and a decrease in GM2/GD2 synthase and neuraminidase1 in the hippocampus. The observed ganglioside changes result from a combined effect of glycosaminoglycans on ganglioside biosynthesis and degradation. C57Bl/6 knockout mice deficient for alpha-L-iduronidase (IDUA-KO) represent a murine model for human mucopolysaccharidosis type I, MPS I, an autosomal recessive disease caused by a genetic defect that codifies a lysosomal hydrolase, alpha-L-iduronidase, IDUA, EC. 3.2.1.76) [Kreutz 2013]; metabolism (the enzyme is responsible for the biosynthesis of GD3 ganglioside, biosynthesis and degradation pathways of a- and b-series gangliosides, overview) [Kreutz 2013]; malfunction (the lack of enzyme-mediated sialylation of adenosine A2A receptor and dopamine D2 receptor alters the distribution of these proteins in lipid rafts and the interaction between them. Enzyme depletion reduces the number of disialyl and trisialyl units on striatal N- and O-glycans) [Lin 2019]; physiological function (enzyme upregulation in melanoma B16 cells increases anchorage-independent cell growth) [Hatanaka 2022]
Localisation in Mus musculus: cytoplasm [Lin 2019]; endoplasmic reticulum [Hatanaka 2022]
Source tissue in Mus musculus: brain [Yamada 2005, Lin 2019]; dental epithelium (the GD3 synthase gene may be involved in early tooth development, particularly in the proliferation of dental epithelium) [Yamada 2005]; no expression in liver or skin [Yamada 2005]; thymus [Yamada 2005]; tooth germ (the enzyme is highly expressed during the early stage of tooth germ development (embryonic day 14.5), especially in dental epithelia, not in dental mesenchymal tissue) [Yamada 2005]; astrocyte (in primary neurons and astrocytes lacking GD3 synthase, amyloid beta-induced cell death and amyloid beta aggregation are inhibited) [Bernardo 2008]; neuron (in primary neurons and astrocytes lacking GD3 synthase, amyloid beta-induced cell death and amyloid beta aggregation are inhibited) [Bernardo 2008]; COS-7 cell [Takashima 2013]; hippocampus [Kreutz 2013, Lin 2019]; hypothalamus [Kreutz 2013]; ganglioside profile analyses in brain tissues, overview. Tissue dependent ganglioside alteration in IDUA KO mice with a total ganglioside increase in cortex and cerebellum, and a selective presence of GM3, GM2 and GD3 gangliosides in the hippocampus and hypothalamus. Evaluation of gene expression of ganglioside synthesis (GM3, GD3 and GM2/GD2 synthases) and degradation of (neuraminidase1) enzymes in the cerebellum and hippocampus by RT-sq-PCR. Percentage distribution of gangliosides in wild-type and IDUA knockout mice, overview [Kreutz 2013]; natural killer T cell [Eby 2017]; cerebellum [Lin 2019]; cerebral cortex [Lin 2019]; corpus striatum (highest expression) [Lin 2019]; B-16 cell [Hatanaka 2022]; melanoma cell [Hatanaka 2022]
Variants in Mus musculus: examination of amyloid beta-ganglioside interactions in neural tissue from mice lacking the gene coding for GD3 synthase, St8sia1, and in a double-transgenic mouse model of Alzheimers disease mutated in amyloid precursor protein APP and presenilin PSEN1 cross-bred with GD3 synthase deficient mice. In primary neurons and astrocytes lacking GD3S, amyloid beta-induced cell death and amyloid beta aggregation are inhibited. Like GD3 synthase eficient and APP/PSEN1 double-transgenic mice, APP/PSEN1/GD3 synthase deficient triple-mutant mice are indistinguishable from wild-type mice on casual examination. APP/PSEN1 double-transgenics exhibit robust impairments on a number of reference-memory tasks. In contrast, APP/PSEN1/GD3 synthase deficient triple-mutant mice perform as well as wild-type control and GD3-synthase deficient mice. Consistent with the behavioral improvements, both aggregated and unaggregated amyloid beta and associated neuropathology are almost completely eliminated in triple-mutant mice [Bernardo 2008]; A281V (the mutant of isoform ST8Sia-I shows 103.7% activity with ganglioside GM3) [Takashima 2013]; A328V (the mutant of isoform ST8Sia-VI shows 77.2% activity with bovine submaxillary mucin) [Takashima 2013]; C286A (the mutant of isoform ST8Sia-I shows no activity with ganglioside GM3) [Takashima 2013]; C335A (the mutant of isoform ST8Sia-VI shows no activity with bovine submaxillary mucin) [Takashima 2013]; E288N (the mutant of isoform ST8Sia-I shows 66.5% activity with ganglioside GM3) [Takashima 2013]; E333G (the mutant of isoform ST8Sia-VI shows no activity with bovine submaxillary mucin) [Takashima 2013]; F277M (the mutant of isoform ST8Sia-I shows 81.1% activity with ganglioside GM3) [Takashima 2013]; G284E (the mutant of isoform ST8Sia-I shows no activity with ganglioside GM3) [Takashima 2013]; I291L (the mutant of isoform ST8Sia-I shows 95.3% activity with ganglioside GM3) [Takashima 2013]; I327L (the mutant of isoform ST8Sia-VI shows 90% activity with bovine submaxillary mucin) [Takashima 2013]; K339S (the mutant of isoform ST8Sia-VI shows 34.6% activity with bovine submaxillary mucin) [Takashima 2013]; L278I (the mutant of isoform ST8Sia-I shows 11.9% activity with ganglioside GM3) [Takashima 2013]; L283V (the mutant of isoform ST8Sia-I shows 45.4% activity with ganglioside GM3) [Takashima 2013]; L340I (the mutant of isoform ST8Sia-VI shows 18.6% activity with bovine submaxillary mucin) [Takashima 2013]; M326F (the mutant of isoform ST8Sia-VI shows no activity with bovine submaxillary mucin) [Takashima 2013]
Variants in Mus musculus: N337E (the mutant of isoform ST8Sia-VI shows no activity with bovine submaxillary mucin) [Takashima 2013]; S273A (the mutant of isoform ST8Sia-I shows no activity with ganglioside GM3) [Takashima 2013]; S290K (the mutant of isoform ST8Sia-I shows 72.4% activity with ganglioside GM3) [Takashima 2013]; S322A (the mutant of isoform ST8Sia-VI shows no activity with bovine submaxillary mucin) [Takashima 2013]; V279A (the mutant of isoform ST8Sia-I shows 85.6% activity with ganglioside GM3) [Takashima 2013]; V330A (the mutant of isoform ST8Sia-VI shows 92% activity with bovine submaxillary mucin) [Takashima 2013]; V332L (the mutant of isoform ST8Sia-VI shows 69.8% activity with bovine submaxillary mucin) [Takashima 2013]; W295A (the mutant of isoform ST8Sia-I shows 3.3% activity with ganglioside GM3) [Takashima 2013]; W344A (the mutant of isoform ST8Sia-VI shows no activity with bovine submaxillary mucin) [Takashima 2013]; comparisons of relative expressions of ganglioside metabolism genes in wild-type and IDUA knockout mice, overview [Kreutz 2013]
Subunits in Mus musculus: x * about 40000, SDS-PAGE [Lin 2019]
Cloning in Mus musculus: gene ST8SIA1, semi-quantitative PCR enzyme expression analysis in brain tissues in wild-type and IDUA knockout mice [Kreutz 2013]; expressed in Escherichia coli TOP10 cells and HEK-293 cells [Eby 2017]
Application in Mus musculus: medicine (examination of amyloid beta-ganglioside interactions in neural tissue from mice lacking the gene coding for GD3 synthase, St8sia1, and in a double-transgenic mouse model of Alzheimers disease mutated in amyloid precursor protein APP and presenilin PSEN1 cross-bred with GD3 synthase deficient mice. In primary neurons and astrocytes lacking GD3 synthase, amyloid beta-induced cell death and amyloid beta aggregation are inhibited. Like GD3 synthase eficient and APP/PSEN1 double-transgenic mice, APP/PSEN1/GD3 synthase deficient triple-mutant mice are indistinguishable from wild-type mice on casual examination. APP/PSEN1 double-transgenics exhibit robust impairments on a number of reference-memory tasks. In contrast, APP/PSEN1/GD3 synthase deficient triple-mutant mice perform as well as wild-type control and GD3-synthase deficient mice. Consistent with the behavioral improvements, both aggregated and unaggregated amyloid beta and associated neuropathology are almost completely eliminated in triple-mutant mice) [Bernardo 2008]; medicine (adenoviral enzyme can slow the growth of ganglioside GD3 expressing tumors in patients) [Eby 2017]
Names used in Mus musculus: GD3 synthase [Yamada 2005, Kreutz 2013, Eby 2017]; alpha2,8-sialyltransferase [Takashima 2013]; ST8Sia-I (isoform) [Takashima 2013]; ST8Sia-VI (isoform) [Takashima 2013]; alpha-N-acetyl-neuraminide alpha-2,8-sialyltransferase 1 [Eby 2017]; SIAT8 [Eby 2017]; ST8 alpha-N-acetylneuraminide alpha-2,8-sialyltransferase [Lin 2019]; ST8SIA3 [Lin 2019]; alpha2,8-sialyltransferase 6 [Hatanaka 2022]; ST8Sia6 [Hatanaka 2022]

References:
[Klein 1987] Klein, D.; Pohlentz, G.; Schwarzmann, G.; Sandhoff, K. Substrate specificity of GM2 and GD3 synthase of Golgi vesicles derived from rat liver (1987), Eur. J. Biochem., 167, 417-424.
[Yusuf 1987] Yusuf, H.K.M.; Schwarzmann, G.; Pohlentz, G.; Sandhoff, K. Oligosialogangliosides inhibit GM2- and GD3-synthesis in isolated Golgi vesicles from rat liver (1987), Biol. Chem. Hoppe-Seyler, 368, 455-462.
[Busam 1986] Busam, K.; Decker, K. Ganglioside biosynthesis in rat liver. Characterization of three sialyltransferases (1986), Eur. J. Biochem., 160, 23-30.
[Iber 1991] Iber, H.; van Echten, G.; Sandhoff, K. Substrate specificity of alpha 2->3-sialyltransferases in ganglioside biosynthesis of rat liver Golgi (1991), Eur. J. Biochem., 195, 115-120.
[Fishman 1976] Fishman, P.H.; Bradley, R.M.; Henneberry, R.C. Butyrate-induced glycolipid biosynthesis in HeLa cells: properties of the induced sialyltransferase (1976), Arch. Biochem. Biophys., 172, 618-626.
[Gu 1990] Gu, X.B.; Gu, T.J.; Yu, R.K. Purification to homogeneity of GD3 synthase and partial purification of GM3 synthase from rat brain (1990), Biochem. Biophys. Res. Commun., 166, 387-393.
[Eppler 1980a] Eppler, C.M.; Morré, D.J.; Keenan, T.W. Ganglioside biosynthesis in rat liver: alteration of sialyltransferase activities by nucleotides (1980), Biochim. Biophys. Acta, 619, 332-343.
[Eppler 1980b] Eppler, C.M.; Morré, D.J.; Keenan, T.W. Ganglioside biosynthesis in rat liver: characterization of cytidine-5-monophospho-n-acetylneuraminic acid:hematoside (GM3) sialyltransferase (1980), Biochim. Biophys. Acta, 619, 318-331.
[Watanabe 1996] Watanabe, Y.; Nara, K.; Takahashi, H.; Nagai, Y.; Sanai, Y. The molecular cloning and expression of alpha 2,8-sialyltransferase (GD3 synthase) in a rat brain (1996), J. Biochem., 120, 1020-1027.
[Yamada 2005] Yamada, A.; Fukumoto, E.; Kamasaki, Y.; Ida-Yonemochi, H.; Saku, T.; Fujiwara, T.; Fukumoto, S. GD3 synthase gene found expressed in dental epithelium and shown to regulate cell proliferation (2005), Arch. Oral Biol., 50, 393-399.
[Kim 2006] Kim, S.; Chung, T.; Jin, U.; Suh, S.; Lee, Y.; Kim, C. Molecular mechanisms involved in transcriptional activation of the human Sia-alpha2,3-Gal-beta1,4-GlcNAc-R:alpha2,8-sialyltransferase (hST8Sia III) gene induced by KCl in human glioblastoma cells (2006), Biochem. Biophys. Res. Commun., 344, 1057-1064.
[Gu 2008] Gu, Y.; Yu, R.K. Identification and analysis of novel functional sites in human GD3-synthase (2008), Biochem. Biophys. Res. Commun., 370, 67-71.
[Bernardo 2008] Bernardo, A.; Harrison, F.E.; McCord, M.; Zhao, J.; Bruchey, A.; Davies, S.S.; Jackson Roberts, L.; Mathews, P.M.; Matsuoka, Y.; Ariga, T.; Yu, R.K.; Thompson, R.; McDonald, M.P. Elimination of GD3 synthase improves memory and reduces amyloid-beta plaque load in transgenic mice (2008), Neurobiol. Aging, 30, 1777-1791.
[Takashima 2013] Takashima, S.; Matsumoto, T.; Tsujimoto, M.; Tsuji, S. Effects of amino acid substitutions in the sialylmotifs on molecular expression and enzymatic activities of alpha2,8-sialyltransferases ST8Sia-I and ST8Sia-VI (2013), Glycobiology, 23, 603-612.
[Zapater 2012] Zapater, J.L.; Colley, K.J. Sequences prior to conserved catalytic motifs of polysialyltransferase ST8Sia IV are required for substrate recognition (2012), J. Biol. Chem., 287, 6441-6453.
[Miyata 2014] Miyata, M.; Ichihara, M.; Tajima, O.; Sobue, S.; Kambe, M.; Sugiura, K.; Furukawa, K.; Furukawa, K. UVB-irradiated keratinocytes induce melanoma-associated ganglioside GD3 synthase gene in melanocytes via secretion of tumor necrosis factor alpha and interleukin 6 (2014), Biochem. Biophys. Res. Commun., 445, 504-510.
[Kreutz 2013] Kreutz, F.; dos Santos Petry, F.; Camassola, M.; Schein, V.; Guma, F.C.; Nardi, N.B.; Trindade, V.M. Alterations of membrane lipids and in gene expression of ganglioside metabolism in different brain structures in a mouse model of mucopolysaccharidosis type I (MPS I) (2013), Gene, 527, 109-114.
[Sarkar 2015] Sarkar, T.R.; Battula, V.L.; Werden, S.J.; Vijay, G.V.; Ramirez-Pena, E.Q.; Taube, J.H.; Chang, J.T.; Miura, N.; Porter, W.; Sphyris, N.; Andreeff, M.; Mani, S.A. GD3 synthase regulates epithelial-mesenchymal transition and metastasis in breast cancer (2015), Oncogene, 34, 2958-2967.
[Zhang 2015] Zhang, X.; Dong, W.; Zhou, H.; Li, H.; Wang, N.; Miao, X.; Jia, L. alpha-2,8-Sialyltransferase is involved in the development of multidrug resistance via PI3K/Akt pathway in human chronic myeloid leukemia (2015), IUBMB Life, 67, 77-87.
[Pohlentz 1988] Pohlentz, G.; Klein, D.; Schwarzmann, G.; Schmitz, D.; Sandhoff, K. Both GA2, GM2, and GD2 synthases and GM1b, GD1a, and GT1b synthases are single enzymes in Golgi vesicles from rat liver (1988), Proc. Natl. Acad. Sci. USA, 85, 7044-7048 .
[Eby 2017] Eby, J.M.; Barse, L.; Henning, S.W.; Rabelink, M.J.; Klarquist, J.; Gilbert, E.R.; Hammer, A.M.; Fernandez, M.F.; Yung, N.; Khan, S.; Miller, H.G.; Kessler, E.R.; Garrett-Mayer, E.; Dilling, D.F.; Hoeben, R.C.; Le Poole, I.C. alpha-N-acetyl-neuraminide alpha-2,8-sialyltransferase 1 can support immune responses toward tumors overexpressing ganglioside D3 in mice (2017), Cancer Immunol. Immunother., 66, 63-75 .
[Huang 2017] Huang, R.B.; Cheng, D.; Liao, S.M.; Lu, B.; Wang, Q.Y.; Xie, N.Z.; Troy Ii, F.A.; Zhou, G.P. The intrinsic relationship between structure and function of the sialyltransferase ST8Sia family members (2017), Curr. Top. Med. Chem., 17, 2359-2369 .
[Yoon 2016] Yoon, H.K.; An, H.K.; Ko, M.J.; Kim, K.S.; Mun, S.W.; Kim, D.H.; Kim, C.M.; Kim, C.H.; Choi, Y.W.; Lee, Y.C. Upregulation of human ST8Sia VI (alpha2,8-sialyltransferase) gene expression by physcion in SK-N-BE(2)-C human neuroblastoma cells (2016), Int. J. Mol. Sci., 17, 1246 .
[Bhide 2016] Bhide, G.P.; Fernandes, N.R.; Colley, K.J. Sequence requirements for neuropilin-2 recognition by ST8SiaIV and polysialylation of its O-glycans (2016), J. Biol. Chem., 291, 9444-9457 .
[Lin 2019] Lin, C.; Lai, H.; Chen, H.; Siew, J.; Hsiao, C.; Chang, H.; Liao, K.; Tsai, S.; Wu, C.; Kitajima, K.; Sato, C.; Khoo, K.; Chern, Y. Functional roles of ST8SIA3-mediated sialylation of striatal dopamine D2 and adenosine A2A receptors (2019), Transl. Psychiatry, 9, 209 .
[Hatanaka 2022] Hatanaka, R.; Araki, E.; Hane, M.; Go, S.; Wu, D.; Kitajima, K.; Sato, C. The alpha2,8-sialyltransferase 6 (St8sia6) localizes in the ER and enhances the anchorage-independent cell growth in cancer (2022), Biochem. Biophys. Res. Commun., 608, 52-58 .
[Zeng 1998] Zeng, G.; Gao, L.; Yu, R. Isolation and functional analysis of the promoter of the rat CMP-NeuAc GM3 alpha 2,8 sialyltransferase gene (1998), Biochim. Biophys. Acta, 1397, 126-130 .
[Yamashiro 1995] Yamashiro, S.; Okada, M.; Haraguchi, M.; Furukawa, K.; Lloyd, K.; Shiku, H.; Furukawa, K. Expression of alpha2,8-sialyltransferase (GD3 synthase) gene in human cancer cell lines high level expression in melanomas and up-regulation in activated T lymphocytes (1995), Glycoconj. J., 12, 894-900 .
[McCoy 1985] McCoy, R.; Vimr, E.; Troy, F. CMP-NeuNAc poly-alpha-2,8-sialosyl sialyltransferase and the biosynthesis of polysialosyl units in neural cell adhesion molecules (1985), J. Biol. Chem., 260, 12695-12699 .
[Nakayama 1996] Nakayama, J.; Fukuda, M.; Hirabayashi, Y.; Kanamori, A.; Sasaki, K.; Nishi, T.; Fukuda, M. Expression cloning of a human GT3 synthase GD3 and GT3 are synthesized by a single enzyme (1996), J. Biol. Chem., 271, 3684-3691 .
[McCoy 1987] McCoy, R.; Troy, F. CMP-NeuNAc poly-alpha-2,8-sialosyl sialyltransferase in neural cell membranes (1987), Methods Enzymol., 138, 627-637 .